BEM3 (SGD:S000006036)
GO-CAM causal activity model. Organism: Saccharomyces cerevisiae S288C.

Annotated activities:
- BEM3 has GTPase activator activity; input CDC42 [direct assay: PMID 8300560]
- BEM3 has GTPase activator activity [genetic interaction: PMID 7498791]
- BEM3 acts in establishment of cell polarity [mutant phenotype: PMID 8013906]
- BEM3 acts in septin ring organization [genetic interaction: PMID 14517318]
- BEM3 acts in negative regulation of Rho protein signal transduction [genetic interaction: PMID 17914457]
- BEM3 has phosphatidylinositol-3-phosphate binding [direct assay: PMID 11557775]
Other statements:
- BEM3 (located in cell cortex) [direct assay: PMID 17914457]
- BEM3 (located in cellular bud tip) [direct assay: PMID 17914457]
- BEM3 (located in cytoplasm) [direct assay: PMID 17914457]
- BEM3 (located in incipient cellular bud site) [direct assay: PMID 17914457]
- BEM3 (located in mating projection tip) [high throughput direct assay: PMID 19053807]